# The ΦX174 Lysis Protein E (ΦX174-E) Family (TC 9.B.6)

Transporter Classification Database family. Class 9: Incompletely Characterized Transport Systems; subclass 9.B: Putative transport proteins.

For the microviruses and the leviviruses, bacteriophages with small single-stranded genomes, host lysis is accomplished by expression of a single gene that encodes an inhibitor of cell wall synthesis. In contrast, phages with double-stranded DNA genomes use a more complex system involving, minimally, an endolysin, which degrades peptidoglycan, and a holin, which permeabilizes the membrane in a temporally programmed manner. A chimera was created in which lysis gene E of the microvirus phiX174 replaced the entire lysis cassette of phage lambda, which includes the holin gene S and the endolysin gene R. The chimeric phage was viable, but more variability was observed both in the distribution of plaque sizes and in the burst sizes of single cells, compared to the isogenic S(+) parent (Zheng et al. 2008). Using different alleles of E, it was found that the average burst size increased with the duration of the latent period, just as observed with S alleles with different lysis times. Moreover, within a set of missense E alleles, it was found that variability in lysis timing was limited and almost exclusively derived from changes in the level of E accumulation. By contrast, missense mutations in S resulted in a wide variation in lysis times that was not correlated with levels of accumulation. Zheng et al. (2008) suggested that the properties of greater phenotypic plasticity and lesser phenotypic variation make the function of holin proteins more genetically malleable, facilitating rapid adaptation towards a lysis time that would be optimal for changed host and environmental conditions. The inferior malleability of single-gene systems like E would restrict their occurrence to phages in which coding capacity is the overriding evolutionary constraint.

Vibrio anguillarum ghosts (VAG) were generated using a conjugation vector containing a ghost bacterial inducing cassette, pRK-λP(R)-cI-Elysis, in which the expression of ΦX174 lysis gene E was controlled by the P ( R )/cI regulatory system of λ phage. By scanning electron microscopy, holes ranging 80-200 nm in diameter were observed in the VAG (Kwon et al. 2009).

Phage ΦX174 protein E gene expression leads to host cell lysis by inhibition of the peptidoglycan synthesis enzyme MraY. Tanaka and Clemons (2012) used mutagenesis to characterize the molecular details of the E lysis mechanism. They found that a minimal 18-residue region with the modified wild-type sequences of the conserved transmembrane helix of E was sufficient to lyse host cells, and that specific residues within and at the boundaries of this helix were important for activity. This suggests that positioning of the helix in the membrane is critical for interactions with MraY. They further characterized the interaction site of the transmembrane helix with MraY, demonstrating that E forms a stable complex with MraY (2012).